EC 2.6.1.5: tyrosine transaminase (BRENDA) (part 2 of 3)
Reaction: L-tyrosine + 2-oxoglutarate = 4-hydroxyphenylpyruvate + L-glutamate
Cloning in Arabidopsis thaliana: expressed in Escherichia coli as a His-tagged fusion protein [Prabhu 2010]; recombinantly expressed in Escherichia coli as a His-tagged fusion protein [Grossmann 2012]; expressed in Escherichia coli Rosetta (DE3) cells [Wang 2016]
Purification in Arabidopsis thaliana: using Ni-NTA chromatography [Prabhu 2010, Grossmann 2012]; HisTrap column chromatography and Sephadex G50 gel filtration [Wang 2016]
Names used in Arabidopsis thaliana: TAT [Hollaender-Czytko 2005, Prabhu 2010, Grossmann 2012, Riewe 2012, Wang 2016]; tyrosine aminotransferase [Hollaender-Czytko 2005, Wang 2016]; At5g36160 [Prabhu 2010]; At5g53970 [Riewe 2012]; TAT1 (isoform) [Wang 2016]; TAT2 (isoform) [Wang 2016]; Tyr aminotransferase [Wang 2016]

Protein in Trypanosoma cruzi: epimastigote [Montemartini 1993, Blankenfeldt 1999]; P33447 [Sobrado 2003]; Tc00.1047053510187.30;Tc00.1047053510187.40;Tc00.1047053510187.50 (Q4E4E7) [Rego 2008]
Substrates and products in Trypanosoma cruzi: L-glutamate + oxaloacetate -> L-aspartate + 2-oxoglutarate [Montemartini 1993]; L-glutamate + pyruvate -> L-alanine + 2-oxoglutarate [Montemartini 1993]; L-phenylalanine + 2-oxoglutarate -> L-glutamate + phenylpyruvate [Montemartini 1993]; L-tyrosine + 2-oxoglutarate -> 4-hydroxyphenylpyruvate + L-glutamate [Montemartini 1993, Blankenfeldt 1999]; tryptophan + 2-oxoglutarate -> 3-indole-2-oxopropanoate + L-glutamate [Montemartini 1993]; L-alanine + 2-oxoglutarate -> pyruvate + L-glutamate [Sobrado 2003]; L-alanine + 2-oxoisocaproate -> pyruvate + 2-aminoisocaproate [Sobrado 2003]; L-tyrosine + pyruvate -> 4-hydroxyphenylpyruvate + L-alanine [Sobrado 2003]
Cofactors in Trypanosoma cruzi: pyridoxal 5'-phosphate (relative position of the cofactor at the active site determined by X-ray crystallography) [Blankenfeldt 1999]
KM in Trypanosoma cruzi: 0.5 mM for pyruvate (pH 7.0, 37°C, tyrosine as co-substrate) [Montemartini 1993]; 6.8 mM for L-tyrosine (pH 7.0, 37°C, pyruvate as co-substrate) [Montemartini 1993]; 16 mM for oxaloacetate (pH 7.0, 37°C, tyrosine as co-substrate) [Montemartini 1993]; 17.9 mM for L-phenylalanine (pH 7.0, 37°C, pyruvate as co-substrate) [Montemartini 1993]; 21.4 mM for tryptophan (pH 7.0, 37°C, pyruvate as co-substrate) [Montemartini 1993]; 38 mM for 2-oxoglutarate (pH 7.0, 37°C, tyrosine as co-substrate) [Montemartini 1993]; 0.3 mM for 2-oxoisocaproate (mutant R20A, pH 7.5, 37°C) [Sobrado 2003]; 0.6 mM for pyruvate (mutant N17S, pH 7.5, 37°C) [Sobrado 2003]; 0.6 mM for pyruvate (mutant R20A, pH 7.5, 37°C) [Sobrado 2003]; 0.8 mM for pyruvate (wild-type, pH 7.5, 37°C) [Sobrado 2003]; 0.9 mM for L-alanine (wild-type, pH 7.5, 37°C) [Sobrado 2003]; 1.2 mM for L-tyrosine (wild-type, pH 7.5, 37°C) [Sobrado 2003]; 1.2 mM for L-alanine (mutant N17S, pH 7.5, 37°C) [Sobrado 2003]; 1.2 mM for L-alanine (mutant R20A, pH 7.5, 37°C) [Sobrado 2003]; 2.3 mM for L-tyrosine (mutant R20A, pH 7.5, 37°C) [Sobrado 2003]; 2.4 mM for L-tyrosine (mutant N17S, pH 7.5, 37°C) [Sobrado 2003]; 2.8 mM for 2-oxoisocaproate (mutant N17S, pH 7.5, 37°C) [Sobrado 2003]; 4.6 mM for 2-oxoglutarate (wild-type, pH 7.5, 37°C) [Sobrado 2003]; 9.6 mM for 2-oxoglutarate (mutant N17S, pH 7.5, 37°C) [Sobrado 2003]; 14.8 mM for 2-oxoglutarate (mutant R20A, pH 7.5, 37°C) [Sobrado 2003]; 20.4 mM for 2-oxoisocaproate (wild-type, pH 7.5, 37°C) [Sobrado 2003]
kcat in Trypanosoma cruzi: 0.35 s-1 for L-alanine (mutant R20A, pH 7.5, 37°C) [Sobrado 2003]; 0.4 s-1 for 2-oxoisocaproate (mutant R20A, pH 7.5, 37°C) [Sobrado 2003]; 0.5 s-1 for pyruvate (mutant R20A, pH 7.5, 37°C) [Sobrado 2003]; 0.5 s-1 for 2-oxoglutarate (mutant R20A, pH 7.5, 37°C) [Sobrado 2003]; 0.7 s-1 for L-tyrosine (mutant R20A, pH 7.5, 37°C) [Sobrado 2003]; 1.5 s-1 for pyruvate (mutant N17S, pH 7.5, 37°C) [Sobrado 2003]; 1.8 s-1 for L-tyrosine (mutant N17S, pH 7.5, 37°C) [Sobrado 2003]; 3.8 s-1 for L-alanine (mutant N17S, pH 7.5, 37°C) [Sobrado 2003]; 4.2 s-1 for 2-oxoglutarate (mutant N17S, pH 7.5, 37°C) [Sobrado 2003]; 9.3 s-1 for 2-oxoisocaproate (mutant N17S, pH 7.5, 37°C) [Sobrado 2003]; 21.8 s-1 for 2-oxoglutarate (wild-type, pH 7.5, 37°C) [Sobrado 2003]; 23.5 s-1 for L-alanine (wild-type, pH 7.5, 37°C) [Sobrado 2003]; 34 s-1 for 2-oxoisocaproate (wild-type, pH 7.5, 37°C) [Sobrado 2003]; 44.6 s-1 for L-tyrosine (wild-type, pH 7.5, 37°C) [Sobrado 2003]; 47.4 s-1 for pyruvate (wild-type, pH 7.5, 37°C) [Sobrado 2003]
Specific activity in Trypanosoma cruzi: 6.06 µmol/min/mg [Montemartini 1993]
Source tissue in Trypanosoma cruzi: cell suspension culture [Montemartini 1993]
Post-translational modification in Trypanosoma cruzi: not a glycoprotein [Montemartini 1993]
Variants in Trypanosoma cruzi: N17S (increase in Km-values, substantial decrease in kcat-values) [Sobrado 2003]; R20A (increase in Km-values, substantial decrease in kcat-values) [Sobrado 2003]
Subunits in Trypanosoma cruzi: dimer (2 * 45000, SDS-PAGE) [Montemartini 1993]; x * 42000, SDS-PAGE [Rego 2008]
Molecular weight in Trypanosoma cruzi: 45000 Da (2 * 45000, SDS-PAGE) [Montemartini 1993]; 91000 Da (gel filtration) [Montemartini 1993]; 42000 Da (x * 42000, SDS-PAGE) [Rego 2008]
pH optimum in Trypanosoma cruzi: 7 [Montemartini 1993]
Thermal stability in Trypanosoma cruzi: 65 °C (complete inactivation after 5 min) [Montemartini 1993]
Crystal structure in Trypanosoma cruzi: structure determined at 2.5 A resolution [Blankenfeldt 1999]
Purification in Trypanosoma cruzi: partial, using chromatography on DEAE-cellulose and gel filtration [Montemartini 1993]
Application in Trypanosoma cruzi: medicine (tyrosine aminotransferase is not directly associated with resistance to benznidazole, but may act as a general secondary compensatory mechanism or stress response factor. In Trypanosoma cruzi strains resistant o benznidazole, no amplification of the tyrosine aminotransferase gene is observed, and all strain show similar levels of tyrosine aminotransferase mRNA) [Rego 2008]

Protein in Prunella vulgaris: studied in [Ru 2017]
Natural substrates and products in Prunella vulgaris: L-tyrosine + 2-oxoglutarate <=> 4-hydroxyphenylpyruvate + L-glutamate [Ru 2017]
Substrates and products in Prunella vulgaris: L-glutamate + 4-hydroxyphenylpyruvate <=> 2-oxoglutarate + L-tyrosine [Ru 2017]; L-glutamate + oxaloacetate <=> ? [Ru 2017]; L-glutamate + phenylpyruvate <=> 2-oxoglutarate + L-phenylalanine [Ru 2017]; L-phenylalanine + 2-oxoglutarate <=> phenylpyruvate + L-glutamate [Ru 2017]; L-tryptophan + 2-oxoglutarate <=> 3-(1H-indol-3-yl)-2-oxopropanoate + L-glutamate [Ru 2017]; L-tyrosine + oxaloacetate <=> 4-hydroxyphenylpyruvate + L-aspartate [Ru 2017]; L-tyrosine + phenylpyruvate <=> 4-hydroxyphenylpyruvate + L-phenylalanine [Ru 2017]; L-tyrosine + pyruvate <=> 4-hydroxyphenylpyruvate + L-alanine [Ru 2017]
KM in Prunella vulgaris: 0.4 mM for L-tyrosine (with 2-oxoglutarate as cosubstrate, at pH 8.0 and 30°C) [Ru 2017]; 0.48 mM for 4-hydroxyphenylpyruvate (with L-glutamate as cosubstrate, at pH 8.0 and 30°C) [Ru 2017]; 0.84 mM for phenylpyruvate (with L-glutamate as cosubstrate, at pH 8.0 and 30°C) [Ru 2017]; 1.82 mM for oxaloacetate (with L-glutamate as cosubstrate, at pH 8.0 and 30°C) [Ru 2017]; 3.9 mM for phenylpyruvate (with L-tyrosine as cosubstrate, at pH 8.0 and 30°C) [Ru 2017]; 4.72 mM for oxaloacetate (with L-tyrosine as cosubstrate, at pH 8.0 and 30°C) [Ru 2017]; 8.14 mM for L-tryptophan (with 2-oxoglutarate as cosubstrate, at pH 8.0 and 30°C) [Ru 2017]; 10.2 mM for L-phenylalanine (with 2-oxoglutarate as cosubstrate, at pH 8.0 and 30°C) [Ru 2017]; 10.8 mM for 2-oxoglutarate (with L-tyrosine as cosubstrate, at pH 8.0 and 30°C) [Ru 2017]; 52.06 mM for pyruvate (with L-tyrosine as cosubstrate, at pH 8.0 and 30°C) [Ru 2017]
kcat in Prunella vulgaris: 0.11 s-1 for oxaloacetate (with L-glutamate as cosubstrate, at pH 8.0 and 30°C) [Ru 2017]; 0.121 s-1 for 4-hydroxyphenylpyruvate (with L-glutamate as cosubstrate, at pH 8.0 and 30°C) [Ru 2017]; 0.15 s-1 for phenylpyruvate (with L-glutamate as cosubstrate, at pH 8.0 and 30°C) [Ru 2017]; 0.3 s-1 for phenylpyruvate (with L-tyrosine as cosubstrate, at pH 8.0 and 30°C) [Ru 2017]; 0.63 s-1 for 2-oxoglutarate (with L-tyrosine as cosubstrate, at pH 8.0 and 30°C) [Ru 2017]; 0.73 s-1 for oxaloacetate (with L-tyrosine as cosubstrate, at pH 8.0 and 30°C) [Ru 2017]; 0.89 s-1 for pyruvate (with L-tyrosine as cosubstrate, at pH 8.0 and 30°C) [Ru 2017]; 1.05 s-1 for L-tryptophan (with 2-oxoglutarate as cosubstrate, at pH 8.0 and 30°C) [Ru 2017]; 1.19 s-1 for L-tyrosine (with 2-oxoglutarate as cosubstrate, at pH 8.0 and 30°C) [Ru 2017]; 1.55 s-1 for L-phenylalanine (with 2-oxoglutarate as cosubstrate, at pH 8.0 and 30°C) [Ru 2017]
kcat/KM in Prunella vulgaris: 0.02 mM-1 s-1 for pyruvate (with L-tyrosine as cosubstrate, at pH 8.0 and 30°C) [Ru 2017]; 0.06 mM-1 s-1 for oxaloacetate (with L-glutamate as cosubstrate, at pH 8.0 and 30°C) [Ru 2017]; 0.06 mM-1 s-1 for 2-oxoglutarate (with L-tyrosine as cosubstrate, at pH 8.0 and 30°C) [Ru 2017]; 0.076 mM-1 s-1 for phenylpyruvate (with L-tyrosine as cosubstrate, at pH 8.0 and 30°C) [Ru 2017]; 0.13 mM-1 s-1 for L-tryptophan (with 2-oxoglutarate as cosubstrate, at pH 8.0 and 30°C) [Ru 2017]; 0.15 mM-1 s-1 for L-phenylalanine (with 2-oxoglutarate as cosubstrate, at pH 8.0 and 30°C) [Ru 2017]; 0.15 mM-1 s-1 for oxaloacetate (with L-tyrosine as cosubstrate, at pH 8.0 and 30°C) [Ru 2017]; 0.18 mM-1 s-1 for phenylpyruvate (with L-glutamate as cosubstrate, at pH 8.0 and 30°C) [Ru 2017]; 0.295 mM-1 s-1 for 4-hydroxyphenylpyruvate (with L-glutamate as cosubstrate, at pH 8.0 and 30°C) [Ru 2017]; 3.03 mM-1 s-1 for L-tyrosine (with 2-oxoglutarate as cosubstrate, at pH 8.0 and 30°C) [Ru 2017]
Function in Prunella vulgaris: metabolism (the enzyme is involved in rosmarinic acid biosynthesis) [Ru 2017]
Localisation in Prunella vulgaris: cytoplasm [Ru 2017]
Source tissue in Prunella vulgaris: leaf [Ru 2017]; root (highest expression) [Ru 2017]; spike [Ru 2017]; stem [Ru 2017]
Subunits in Prunella vulgaris: x * 45000, SDS-PAGE [Ru 2017]
pH optimum in Prunella vulgaris: 8 [Ru 2017]
Temperature optimum in Prunella vulgaris: 30 °C [Ru 2017]
pI in Prunella vulgaris: 6 (calculated from amino acid sequence) [Ru 2017]
Cloning in Prunella vulgaris: expressed in tobacco protoplasts, Escherichia coli Rosetta (DE3) cells and Escherichia coli tyrosine auxotrophic mutant DL39 [Ru 2017]
Names used in Prunella vulgaris: TAT [Ru 2017]; tyrosine aminotransferase [Ru 2017]

Protein in Mus musculus: studied in [Mehere 2010, Kaledin 2016]; Tat (Q8QZR1) [Nandi 2016]
Natural substrates and products in Mus musculus: L-tyrosine + 2-oxoglutarate -> 4-hydroxyphenylpyruvate + L-glutamate [Kaledin 2016]
Substrates and products in Mus musculus: L-glutamate + 4-hydroxyphenylpyruvate -> L-tyrosine + 2-oxoglutarate [Mehere 2010]; L-phenylalanine + 2-oxoglutarate -> 2-oxo-3-phenylpropanoate + L-glutamate [Mehere 2010]; L-tyrosine + 2-oxoglutarate -> 3-(4-hydroxyphenyl)-2-oxopropanoate + L-glutamate [Mehere 2010]; L-tyrosine + 2-oxohexanoate -> 3-(4-hydroxyphenyl)-2-oxopropanoate + (2S)-2-aminohexanoate [Mehere 2010]; L-tyrosine + phenylpyruvate -> 3-(4-hydroxyphenyl)-2-oxopropanoate + L-phenylalanine [Mehere 2010]
KM in Mus musculus: 0.7 mM for 4-hydroxyphenylpyruvate (pH 7.0, 38°C) [Mehere 2010]; 0.9 mM for phenylpyruvate (pH 7.0, 38°C) [Mehere 2010]; 1.8 mM for 2-oxoglutarate (pH 7.0, 38°C) [Mehere 2010]; 1.8 mM for L-tyrosine (pH 7.0, 38°C) [Mehere 2010]; 4.9 mM for L-glutamate (pH 7.0, 38°C) [Mehere 2010]; 7.3 mM for 2-Oxohexanoate (pH 7.0, 38°C) [Mehere 2010]; 11.4 mM for L-phenylalanine (pH 7.0, 38°C) [Mehere 2010]
kcat in Mus musculus: 1.83 s-1 for 2-Oxohexanoate (pH 7.0, 38°C) [Mehere 2010]; 2.66 s-1 for phenylpyruvate (pH 7.0, 38°C) [Mehere 2010]; 9.33 s-1 for L-glutamate (pH 7.0, 38°C) [Mehere 2010]; 15.33 s-1 for L-phenylalanine (pH 7.0, 38°C) [Mehere 2010]; 15.83 s-1 for 4-hydroxyphenylpyruvate (pH 7.0, 38°C) [Mehere 2010]; 19.33 s-1 for L-tyrosine (pH 7.0, 38°C) [Mehere 2010]; 25.66 s-1 for 2-oxoglutarate (pH 7.0, 38°C) [Mehere 2010]
kcat/KM in Mus musculus: 0.33 mM-1 s-1 for 2-Oxohexanoate (pH 7.0, 38°C) [Mehere 2010]; 1.33 mM-1 s-1 for L-phenylalanine (pH 7.0, 38°C) [Mehere 2010]; 2 mM-1 s-1 for L-glutamate (pH 7.0, 38°C) [Mehere 2010]; 3 mM-1 s-1 for phenylpyruvate (pH 7.0, 38°C) [Mehere 2010]; 10.66 mM-1 s-1 for L-tyrosine (pH 7.0, 38°C) [Mehere 2010]; 14.16 mM-1 s-1 for 2-oxoglutarate (pH 7.0, 38°C) [Mehere 2010]; 22.66 mM-1 s-1 for 4-hydroxyphenylpyruvate (pH 7.0, 38°C) [Mehere 2010]
Function in Mus musculus: metabolism (the enzyme inhibits tyrosine hydroxylase in neuronal cells) [Nandi 2016]
Expression in Mus musculus: down-regulated (cardiac-specific miR-133a overexpression prevents upregulation of the enzyme expression in the heart after streptozotocin is administered) [Nandi 2016]; up-regulated (the enzyme activity is induced by the intraperitoneal injection of hydrocortisone in a dose of 50 mg/kg or dexamethasone phosphate in a dose of 5 mg/kg of body weight. Ortho-aminoazotoluene decreases enzyme induction by hydrocortisone by more than 40%) [Kaledin 2016]
Source tissue in Mus musculus: CATH.a cell [Nandi 2016]; heart [Nandi 2016]; neuron [Nandi 2016]; liver [Kaledin 2016]
Subunits in Mus musculus: x * 50000, SDS-PAGE [Nandi 2016]
pH optimum in Mus musculus: 7 [Mehere 2010]
Temperature optimum in Mus musculus: 38 °C (assay at) [Mehere 2010]
Temperature range in Mus musculus: 50-70 °C (highest activity) [Mehere 2010]
Crystal structure in Mus musculus: through macromolecular crystallography the mTAT crystal structure is determined at 2.9 Å resolution. The crystal structure reveal the interaction between the pyridoxal-5'-phosphate cofactor and the enzyme, as well as the formation of a disulphide bond [Mehere 2010]
Cloning in Mus musculus: expressed in Escherichia coli [Mehere 2010]
Purification in Mus musculus: using affinity, Source-Q and gel-filtration chromatography [Mehere 2010]
Names used in Mus musculus: mTAT [Mehere 2010]; TAT [Nandi 2016, Kaledin 2016]; tyrosine aminotransferase [Nandi 2016, Kaledin 2016]

Protein in Variovorax paradoxus: H8WR05 [Crismaru 2013]
Substrates and products in Variovorax paradoxus: (R)-3-amino-5-methyl-hexanoic acid + 2-oxoglutarate -> ? (relative activity: 48%) [Crismaru 2013]; (S)-beta-phenylalanine + 2-oxoglutarate -> 3-oxo-3-phenylpropionic acid + L-glutamate (relative activity: 100%) [Crismaru 2013]; (S)-beta-phenylalanine + pyruvate -> 3-oxo-3-phenylpropionic acid + L-alanine (the activity of VpAT with pyruvate is 85% of that with alpha-ketoglutarate as the amino acceptor) [Crismaru 2013]; rac-2-fluoro-beta-phenylalanine + 2-oxoglutarate -> ? (relative activity: 15%) [Crismaru 2013]; rac-2-methyl-beta-phenylalanine + 2-oxoglutarate -> ? (relative activity: 5%) [Crismaru 2013]; rac-3-bromo-beta-phenylalanine + 2-oxoglutarate -> ? (relative activity: 53%) [Crismaru 2013]; rac-3-chloro-beta-phenylalanine + 2-oxoglutarate -> ? (relative activity: 56%) [Crismaru 2013]; rac-3-fluoro-beta-phenylalanine + 2-oxoglutarate -> ? (relative activity: 48%) [Crismaru 2013]; rac-3-methyl-beta-phenylalanine + 2-oxoglutarate -> ? (relative activity: 54%) [Crismaru 2013]; rac-4-bromo-beta-phenylalanine + 2-oxoglutarate -> ? (relative activity: 62%) [Crismaru 2013]; rac-4-ethyl-beta-phenylalanine + 2-oxoglutarate -> ? (relative activity: 134%) [Crismaru 2013]; rac-4-fluoro-beta-phenylalanine + 2-oxoglutarate -> ? (relative activity: 87%) [Crismaru 2013]; rac-4-iso-propyl-beta-phenylalanine + 2-oxoglutarate -> ? (relative activity: 61%) [Crismaru 2013]; rac-4-methyl-beta-phenylalanine + 2-oxoglutarate -> ? (relative activity: 100%) [Crismaru 2013]; rac-4-nitro-beta-phenylalanine + 2-oxoglutarate -> ? (relative activity: 32%) [Crismaru 2013]; rac-4-nitro-hydroxy-phenylalanine + 2-oxoglutarate -> ? (relative activity: 61%) [Crismaru 2013]; rac-4-propyl-beta-phenylalanine + 2-oxoglutarate -> ? (relative activity: 126%) [Crismaru 2013]; rac-4-trifluoromethyl-beta-phenylalanine + 2-oxoglutarate -> ? (relative activity: 73%) [Crismaru 2013]; rac-beta-leucine + 2-oxoglutarate -> ? (relative activity: 38%) [Crismaru 2013]; rac-beta-phenylalanine + 2-oxoglutarate -> ? (relative activity: 100%) [Crismaru 2013]
Cofactors in Variovorax paradoxus: pyridoxal 5'-phosphate [Crismaru 2013]
Inhibitors (-) in Variovorax paradoxus: 2-aminooxyacetate [Crismaru 2013]; 2-oxoglutarate (enzyme shows substrate inhibition) [Crismaru 2013]; beta-phenylalanine (enzyme shows substrate inhibition) [Crismaru 2013]
Ki in Variovorax paradoxus: 40.3 mM for beta-phenylalanine (enzyme shows substrate inhibition, pH 7.6, 30°C) [Crismaru 2013]; 82.4 mM for 2-oxoglutarate (enzyme shows substrate inhibition, pH 7.6, 30°C) [Crismaru 2013]
KM in Variovorax paradoxus: 0.3 mM for 2-oxoglutarate (pH 7.6, 30°C) [Crismaru 2013]; 1.5 mM for (S)-beta-phenylalanine (pH 7.6, 30°C) [Crismaru 2013]
kcat in Variovorax paradoxus: 10.6 s-1 for 2-oxoglutarate (pH 7.6, 30°C) [Crismaru 2013]; 11.8 s-1 for (S)-beta-phenylalanine (pH 7.6, 30°C) [Crismaru 2013]
Variants in Variovorax paradoxus: R41A (mutant is inactive when tested with (S)-beta-phenylalanine as amino donor and 2-oxoglutarate as amino acceptor) [Crismaru 2013]
Molecular weight in Variovorax paradoxus: 46420 Da (calculated from cDNA) [Crismaru 2013]
pH optimum in Variovorax paradoxus: 7.6 (assay at) [Crismaru 2013]
pH range in Variovorax paradoxus: 4-11.2 (enzyme shows high activity over a broad pH range) [Crismaru 2013]
Temperature optimum in Variovorax paradoxus: 55 °C [Crismaru 2013]
Crystal structure in Variovorax paradoxus: the crystal structures of the holoenzyme and of the enzyme in complex with the inhibitor 2-aminooxyacetate reveal structural similarity to the beta-phenylalanine aminotransferase from Mesorhizobium sp. strain LUK [Crismaru 2013]
Cloning in Variovorax paradoxus: recombinantly expressed in Escherichia coli as a His-tagged fusion protein [Crismaru 2013]
Purification in Variovorax paradoxus: using Ni-NTA chromatography [Crismaru 2013]
Names used in Variovorax paradoxus: beta-phenylalanine aminotransferase [Crismaru 2013]; VpAT [Crismaru 2013]

Protein in Leishmania donovani: A0A5B8TZA8 [Sasidharan 2019, Sasidharan 2020a, Sasidharan 2020b]
Natural substrates and products in Leishmania donovani: L-tyrosine + 2-oxoglutarate -> 4-hydroxyphenylpyruvate + L-glutamate [Sasidharan 2020a, Sasidharan 2020b]
Substrates and products in Leishmania donovani: L-phenylalanine + pyruvate <=> phenylpyruvate + L-alanine [Sasidharan 2019]; L-tryptophan + pyruvate <=> 3-(1H-indol-3-yl)-2-oxopropanoate + L-alanine [Sasidharan 2019]; L-tyrosine + alpha-ketomethiobutyrate <=> ? [Sasidharan 2019]; L-tyrosine + pyruvate <=> 4-hydroxyphenylpyruvate + L-alanine [Sasidharan 2019]; the enzyme exhibits no activity with L-tyrosine and 2-oxoglutarate [Sasidharan 2019]; L-tyrosine + pyruvate -> 4-hydroxyphenylpyruvate + L-alanine [Sasidharan 2020a]
Cofactors in Leishmania donovani: pyridoxal 5'-phosphate (Km value of 0.0235 mM) [Sasidharan 2019]; pyridoxal 5'-phosphate [Sasidharan 2020a, Sasidharan 2020b]
Inhibitors (-) in Leishmania donovani: Urea (the enzyme shows a gradual decrease in the activity till 2.5 M urea, after which the complete loss of activity is measured) [Sasidharan 2019]
KM in Leishmania donovani: 0.7809 mM for L-tyrosine (with alpha-ketomethiobutyrate as cosubstrate, at pH 8.0 and 37°C) [Sasidharan 2019]; 0.8103 mM for alpha-ketomethiobutyrate (with L-tyrosine as cosubstrate, at pH 8.0 and 37°C) [Sasidharan 2019]; 3.5 mM for L-tyrosine (with pyruvate as cosubstrate, at pH 8.0 and 37°C) [Sasidharan 2019]; 3.572 mM for L-phenylalanine (with pyruvate as cosubstrate, at pH 8.0 and 37°C) [Sasidharan 2019]; 5.055 mM for L-tryptophan (with pyruvate as cosubstrate, at pH 8.0 and 37°C) [Sasidharan 2019]; 42.67 mM for pyruvate (with L-tyrosine as cosubstrate, at pH 8.0 and 37°C) [Sasidharan 2019]; 3.468 mM for L-tyrosine (N-terminal domain, with pyruvate as cosubstrate, at pH 8.0 and 37°C) [Sasidharan 2020a]; 4.581 mM for L-tyrosine (C-terminal domain, with pyruvate as cosubstrate, at pH 8.0 and 37°C) [Sasidharan 2020a]
Subunits in Leishmania donovani: homodimer (x * 49300, SDS-PAGE) [Sasidharan 2019]; x * 43000, N-terminal domain, SDS-PAGE [Sasidharan 2020a]; x * 45000, C-terminal domain, SDS-PAGE [Sasidharan 2020a]
Molecular weight in Leishmania donovani: 98600 Da (gel filtration) [Sasidharan 2019]
pH optimum in Leishmania donovani: 8 [Sasidharan 2019, Sasidharan 2020a, Sasidharan 2020b]
pH range in Leishmania donovani: 6-9 (more than 70% activity between pH 6.0 and 9.0) [Sasidharan 2019]; 4-9 (more than 50% activity between pH 4.0 and 9.0) [Sasidharan 2020a]; 4-10 (more than 50% activity between pH 4.0 and 10.0) [Sasidharan 2020b]
Temperature optimum in Leishmania donovani: 50 °C [Sasidharan 2019]
Temperature range in Leishmania donovani: 20-80 °C (more than 90% activity between 20 and 70°C, about 70% activity at 80°C, about 20% activity at 90°C, no activity at 100°C) [Sasidharan 2019]; 20-70 °C (the activity of the full-length enzyme as well as its truncated N-terminal domain remains stable from 20-70°C, and then gradually decreases until 100°C. The truncated C-terminal domain displays its highest activity at 30-40°C but the activity decreases drastically at temperatures higher than 40°C) [Sasidharan 2020a]
Stability in Leishmania donovani: activity of the N-terminal domain in the presence of urea is recorded till 2.5 M urea, after which negligible activity is recorded till 8 M urea concentration. In the case of the C-terminal domain, the activity of the protein gradually decreases till 2 M urea, and no further activity is detected from 3 M urea concentration. [Sasidharan 2020a]
Cloning in Leishmania donovani: expressed in Escherichia coli BL21 cells [Sasidharan 2019, Sasidharan 2020b]
Purification in Leishmania donovani: Ni-NTA column chromatography [Sasidharan 2019, Sasidharan 2020a]; His tag affinity column chromatography [Sasidharan 2020b]
Names used in Leishmania donovani: L-tyrosine: 2-oxoglutarate aminotransferase [Sasidharan 2019]; TAT [Sasidharan 2019, Sasidharan 2020a, Sasidharan 2020b]; TATase [Sasidharan 2019, Sasidharan 2020a, Sasidharan 2020b]; tyrosine aminotransferase [Sasidharan 2019, Sasidharan 2020a, Sasidharan 2020b]; L-tyrosine: 2 oxoglutarate aminotransferase [Sasidharan 2020a, Sasidharan 2020b]

Protein in Petunia x hybrida: PPY-AT (V5M241) [Yoo 2013]
Substrates and products in Petunia x hybrida: 2-oxoglutarate + L-phenylalanine -> L-glutamate + phenylpyruvate [Yoo 2013]; 4-hydroxyphenylpyruvate + L-phenylalanine -> L-glutamate + phenylpyruvate [Yoo 2013]; L-glutamate + phenylpyruvate <=> 2-oxoglutarate + L-phenylalanine [Yoo 2013]; L-tyrosine + phenylpyruvate <=> 4-hydroxyphenylpyruvate + L-phenylalanine [Yoo 2013]; activities with glutamate, methionine and leucine do not exceed 13% of the activity with tyrosine. Only phenylpyruvate and 2-oxoglutarate effectively serve as acceptors, and no activity is detected with prephenate [Yoo 2013]
Cofactors in Petunia x hybrida: pyridoxal 5'-phosphate [Yoo 2013]
KM in Petunia x hybrida: 1.5 mM for phenylpyruvate (cosubstrate L-tyrosine, pH 10.0, 30°C) [Yoo 2013]; 1.8 mM for 2-oxoglutarate (cosubstrate phenylalanine, pH 10.0, 30°C) [Yoo 2013]; 1.9 mM for L-tyrosine (cosubstrate phenylpyruvate, pH 10.0, 30°C) [Yoo 2013]; 2.6 mM for phenylpyruvate (cosubstrate L-glutamate, pH 10.0, 30°C) [Yoo 2013]; 4.3 mM for L-phenylalanine (cosubstrate 4-hydroxyphenylpyruvate, pH 10.0, 30°C) [Yoo 2013]; 7.9 mM for 4-hydroxyphenylpyruvate (cosubstrate phenylalanine, pH 10.0, 30°C) [Yoo 2013]; 11.1 mM for L-glutamate (cosubstrate phenylpyruvate, pH 10.0, 30°C) [Yoo 2013]; 13.8 mM for L-phenylalanine (cosubstrate 2-oxoglutarate, pH 10.0, 30°C) [Yoo 2013]
kcat in Petunia x hybrida: 0.17 s-1 for L-phenylalanine (cosubstrate 4-hydroxyphenylpyruvate, pH 10.0, 30°C) [Yoo 2013]; 0.44 s-1 for L-phenylalanine (cosubstrate 2-oxoglutarate, pH 10.0, 30°C) [Yoo 2013]; 0.44 s-1 for L-glutamate (cosubstrate phenylpyruvate, pH 10.0, 30°C) [Yoo 2013]; 0.7 s-1 for 4-hydroxyphenylpyruvate (cosubstrate phenylalanine, pH 10.0, 30°C) [Yoo 2013]; 0.92 s-1 for 2-oxoglutarate (cosubstrate phenylalanine, pH 10.0, 30°C) [Yoo 2013]; 1.19 s-1 for phenylpyruvate (cosubstrate L-glutamate, pH 10.0, 30°C) [Yoo 2013]; 1.46 s-1 for phenylpyruvate (cosubstrate L-tyrosine, pH 10.0, 30°C) [Yoo 2013]; 1.48 s-1 for L-tyrosine (cosubstrate phenylpyruvate, pH 10.0, 30°C) [Yoo 2013]
kcat/KM in Petunia x hybrida: 0.04 mM-1 s-1 for L-phenylalanine (cosubstrate 2-oxoglutarate, pH 10.0, 30°C) [Yoo 2013]; 0.04 mM-1 s-1 for L-phenylalanine (cosubstrate 4-hydroxyphenylpyruvate, pH 10.0, 30°C) [Yoo 2013]; 0.04 mM-1 s-1 for L-glutamate (cosubstrate phenylpyruvate, pH 10.0, 30°C) [Yoo 2013]; 0.09 mM-1 s-1 for 4-hydroxyphenylpyruvate (cosubstrate phenylalanine, pH 10.0, 30°C) [Yoo 2013]; 0.46 mM-1 s-1 for phenylpyruvate (cosubstrate L-glutamate, pH 10.0, 30°C) [Yoo 2013]; 0.51 mM-1 s-1 for 2-oxoglutarate (cosubstrate phenylalanine, pH 10.0, 30°C) [Yoo 2013]; 0.77 mM-1 s-1 for L-tyrosine (cosubstrate phenylpyruvate, pH 10.0, 30°C) [Yoo 2013]; 0.96 mM-1 s-1 for phenylpyruvate (cosubstrate L-tyrosine, pH 10.0, 30°C) [Yoo 2013]
Function in Petunia x hybrida: physiological function (Petunia hybrida utilizes a microbial-like phenylpyruvate pathway to produce phenylalanine, and flux through this route is increased when the entry point to the arogenate pathway is limiting. The plant phenylpyruvate pathway utilizes cytosolic tyrosine aminotransferase that links the coordinated catabolism of tyrosine to serve as the amino donor. The enzyme is able to functionally complement the Escherichia coli phenylalanine auxotrophic mutant DL39 which lacks the three aminotransferases, AspC (aspartate aminotransferase), TyrB (L-Tyrosine aminotransferase) and IlvE (branched-chain aminotransferase)) [Yoo 2013]
Localisation in Petunia x hybrida: cytosol [Yoo 2013]
Names used in Petunia x hybrida: PPY-AT [Yoo 2013]

Protein in Homo sapiens: enzyme is not suppressed during cell proliferation [Rehman 2004]; studied in [Sivaraman 2006, Minami-Hori 2006, Charfeddine 2006]
Substrates and products in Homo sapiens: L-glutamate + 4-hydroxyphenylpyruvate -> 2-oxoglutarate + L-tyrosine [Sivaraman 2006]; L-tyrosine + 2-oxoglutarate -> 4-hydroxyphenylpyruvate + L-glutamate [Sivaraman 2006, Charfeddine 2006]; no detectable transamination of aspartate or other cosubstrates [Sivaraman 2006]
Cofactors in Homo sapiens: pyridoxal 5'-phosphate (dependent) [Sivaraman 2006, Charfeddine 2006]
KM in Homo sapiens: 67 mM for L-tyrosine (mutant enzyme I249A) [Sivaraman 2006]; 580 mM for p-hydroxyphenylpyruvate (wild type enzyme) [Sivaraman 2006]; 870 mM for L-tyrosine (wild type enzyme) [Sivaraman 2006]; 3300 mM for 2-oxoglutarate (wild type enzyme) [Sivaraman 2006]
kcat in Homo sapiens: 0.25 s-1 for 2-oxoglutarate (wild type enzyme) [Sivaraman 2006]; 0.3 s-1 for 2-oxoglutarate (mutant enzyme I249A) [Sivaraman 2006]; 1 s-1 for L-tyrosine (wild type enzyme) [Sivaraman 2006]; 1.2 s-1 for p-hydroxyphenylpyruvate (wild type enzyme) [Sivaraman 2006]; 1.2 s-1 for L-tyrosine (mutant enzyme I249A) [Sivaraman 2006]; 3.8 s-1 for L-glutamate (wild type enzyme) [Sivaraman 2006]; 69 s-1 for L-glutamate (wild type enzyme) [Sivaraman 2006]; 83 s-1 for L-tyrosine (wild type enzyme) [Sivaraman 2006]
Localisation in Homo sapiens: cytosol [Sivaraman 2006, Minami-Hori 2006, Charfeddine 2006]
Source tissue in Homo sapiens: cell culture (fetal hepatocyte primary cultures, synergistic induction of enzyme in presence of glucagon and dexamethasone) [Rehman 2004]; liver [Sivaraman 2006, Minami-Hori 2006, Charfeddine 2006]; leukocyte [Charfeddine 2006]
Variants in Homo sapiens: I249A (reduced catalytic activity) [Sivaraman 2006]; C151Y (missense mutation leading to defective folding and likely alteration of the enzymatic activity) [Charfeddine 2006]; L273P (missense mutation leading to defective folding and likely alteration of the enzymatic activity) [Charfeddine 2006]
Cloning in Homo sapiens: expressed in Escherichia coli [Sivaraman 2006]
Purification in Homo sapiens: NTA-resin column chromatography [Sivaraman 2006]
Names used in Homo sapiens: TATase [Sivaraman 2006]; tyrosine aminotransferase [Sivaraman 2006, Minami-Hori 2006, Charfeddine 2006]; TAT [Minami-Hori 2006]; TATc [Charfeddine 2006]

References:
[Montemartini 1993] Montemartini, M.; Santome, J.A.; Cazzulo, J.J.; Nowick, C. Purification and partial structural and kinetic characterization of tyrosine aminotransferase from epimastigotes of Trypanosoma cruzi (1993), Biochem. J., 292, 901-906.
[Blankenfeldt 1999] Blankenfeldt, W.; Nowicki, C.; Montemartini-Kalisz, M.; Kalisz, H.M.; Hecht, H.J. Crystal structure of Trypanosoma cruzi tyrosine aminotransferase: substrate specificity is influenced by cofactor binding mode (1999), Protein Sci., 8, 2406-2417.
[Rehman 2004] Rehman, K.K.; Ayesha, Q.; Khan, A.A.; Ahmed, N.; Habibullah, C.M. Tyrosine aminotransferase and gamma-glutamyl transferase activity in human fetal hepatocyte primary cultures under proliferative conditions (2004), Cell Biochem. Funct., 22, 89-96.
[Sobrado 2003] Sobrado, V.R.; Montemartini-Kalisz, M.; Kalisz, H.M.; De La Fuente, M.C.; Hecht, H.J.; Nowicki, C. Involvement of conserved asparagine and arginine residues from the N-terminal region in the catalytic mechanism of rat liver and Trypanosoma cruzi tyrosine aminotransferases (2003), Protein Sci., 12, 1039-1050.
[Sivaraman 2006] Sivaraman, S.; Kirsch, J.F. The narrow substrate specificity of human tyrosine aminotransferase--the enzyme deficient in tyrosinemia type II (2006), FEBS J., 273, 1920-1929.
[Minami-Hori 2006] Minami-Hori, M.; Ishida-Yamamoto, A.; Katoh, N.; Takahashi, H.; Iizuka, H. Richner-Hanhart syndrome: Report of a case with a novel mutation of tyrosine aminotransferase (2006), J. Dermatol. Sci., 41, 82-84.
[Hollaender-Czytko 2005] Hollaender-Czytko, H.; Grabowski, J.; Sandorf, I.; Weckermann, K.; Weiler, E.W. Tocopherol content and activities of tyrosine aminotransferase and cystine lyase in Arabidopsis under stress conditions (2005), J. Plant Physiol., 162, 767-770.
[Charfeddine 2006] Charfeddine, C.; Monastiri, K.; Mokni, M.; Laadjimi, A.; Kaabachi, N.; Perin, O.; Nilges, M.; Kassar, S.; Keirallah, M.; Guediche, M.N.; Kamoun, M.R.; Tebib, N.; Ben Dridi, M.F.; Boubaker, S.; Ben Osman, A.; Abdelhak, S. Clinical and mutational investigations of tyrosinemia type II in Northern Tunisia: Identification and structural characterization of two novel TAT mutations (2006), Mol. Genet. Metab., 88, 184-191.
[Rego 2008] Rego, J.V.; Murta, S.M.; Nirde, P.; Nogueira, F.B.; de Andrade, H.M.; Romanha, A.J. Trypanosoma cruzi: characterisation of the gene encoding tyrosine aminotransferase in benznidazole-resistant and susceptible populations (2008), Exp. Parasitol., 118, 111-117.
[Crismaru 2013] Crismaru, C.G.; Wybenga, G.G.; Szymanski, W.; Wijma, H.J.; Wu, B.; Bartsch, S.; de Wildeman, S.; Poelarends, G.J.; Feringa, B.L.; Dijkstra, B.W.; Janssen, D.B. Biochemical properties and crystal structure of a beta-phenylalanine aminotransferase from Variovorax paradoxus (2013), Appl. Environ. Microbiol., 79, 185-195.
[Prabhu 2010] Prabhu, P.R.; Hudson, A.O. Identification and partial characterization of an L-tyrosine aminotransferase (TAT) from Arabidopsis thaliana (2010), Biochem. Res. Int., 2010, 549572.
[Grossmann 2012] Grossmann, K.; Hutzler, J.; Tresch, S.; Christiansen, N.; Looser, R.; Ehrhardt, T. On the mode of action of the herbicides cinmethylin and 5-benzyloxymethyl-1, 2-isoxazolines: putative inhibitors of plant tyrosine aminotransferase (2012), Pest Manag. Sci., 68, 482-492.
[Riewe 2012] Riewe, D.; Koohi, M.; Lisec, J.; Pfeiffer, M.; Lippmann, R.; Schmeichel, J.; Willmitzer, L.; Altmann, T. A tyrosine aminotransferase involved in tocopherol synthesis in Arabidopsis (2012), Plant J., 71, 850-859.
[Mehere 2010] Mehere, P.; Han, Q.; Lemkul, J.A.; Vavricka, C.J.; Robinson, H.; Bevan, D.R.; Li, J. Tyrosine aminotransferase: biochemical and structural properties and molecular dynamics simulations (2010), Protein Cell, 1, 1023-1032.
[Yoo 2013] Yoo, H.; Widhalm, J.; Qian, Y.; Maeda, H.; Cooper, B.; Jannasch, A.; Gonda, I.; Lewinsohn, E.; Rhodes, D.; Dudareva, N. An alternative pathway contributes to phenylalanine biosynthesis in plants via a cytosolic tyrosine:phenylpyruvate aminotransferase (2013), Nat. Commun., 4, 2833.
[Nandi 2016] Nandi, S.S.; Zheng, H.; Sharma, N.M.; Shahshahan, H.R.; Patel, K.P.; Mishra, P.K. Lack of miR-133a decreases contractility of diabetic hearts a role for novel cross talk between tyrosine aminotransferase and tyrosine hydroxylase (2016), Diabetes, 65, 3075-3090 .
[Sasidharan 2019] Sasidharan, S.; Saudagar, P. Biochemical and structural characterization of tyrosine aminotransferase suggests broad substrate specificity and a two-state folding mechanism in Leishmania donovani (2019), FEBS Open Bio, 9, 1769-1783 .
[Wang 2016] Wang, M.; Toda, K.; Maeda, H.A. Biochemical properties and subcellular localization of tyrosine aminotransferases in Arabidopsis thaliana (2016), Phytochemistry, 132, 16-25 .
[Kaledin 2016] Kaledin, V.; Ilnitskaya, S.; Popova, N.; Koval, O.; Pyshnaya, I.; Gulyaeva, L. Induction of tyrosine aminotransferase in mice is inhibited by the activated metabolites of ortho-aminoazotoluene (2016), Russ. J. Genet. Appl. Res., 6, 91-98 .
[Sasidharan 2020a] Sasidharan, S.; Saudagar, P. Mapping N- and C-terminals of Leishmania donovani tyrosine aminotransferase by gene truncation strategy a functional study using in vitro and in silico approaches (2020), Sci. Rep., 10, 12463 .
[Ru 2017] Ru, M.; Wang, K.; Bai, Z.; Peng, L.; He, S.; Wang, Y.; Liang, Z. A tyrosine aminotransferase involved in rosmarinic acid biosynthesis in Prunella vulgaris L (2017), Sci. Rep., 7, 4892 .
[Sasidharan 2020b] Sasidharan, S.; Saudagar, P. Concerted motion of structure and active site charge is required for tyrosine aminotransferase activity in Leishmania parasite (2020), Spectrochim. Acta A. Mol. Biomol. Spectrosc., 232, 118133 .